Highly calcium permeable postsynaptic nicotinic acetylcholine receptors

Organism: Homo sapiens
Source: Reactome R-HSA-629594; GO: chemical synaptic transmission (GO:0007268)

Postsynaptic acetylcholine receptors mediate Ca2+ currents that may be involved in the facilitation of long term potentiation (LTP).
PMID: 14670366

Part of: Postsynaptic nicotinic acetylcholine receptors

Steps in order:

1. Binding of acetylcholine to highly calcium permeable postsynaptic nicotinic acetylcholine receptors
Equation: Highly calcium permeable postsynaptic nicotinic acetylcholine receptors [plasma membrane] + AcCho [extracellular region] → O-acteylcholine bound to calcium permeable postsynaptic nicotinic acetylcholine receptors [plasma membrane]
Nicotinic acetylcholine receptors bind two molecules of ligand, acetylcholine, in the alpha beta interface in receptors containing heteromeric subunits or in the interface of 2 aplha subunits in receptors containing homomeric subunits.
Where:
  Highly calcium permeable postsynaptic nicotinic acetylcholine receptors = any of Acetylcholine receptor containing alpha7 subunit, Acetylcholine Receptor (homomeric)
  Acetylcholine receptor containing alpha7 subunit = complex of CHRNA7, acetylcholine receptor subunits
  acetylcholine receptor subunits = any of CHRNA2, CHRNA3, CHRNA4, CHRNA5, CHRNA6, CHRNA7, CHRNA9, CHRNB2, CHRNB3, CHRNB4
  Acetylcholine Receptor (homomeric) = complex of 5 CHRNA1
  AcCho = acetylcholine
  O-acteylcholine bound to calcium permeable postsynaptic nicotinic acetylcholine receptors = complex of Highly calcium permeable postsynaptic nicotinic acetylcholine receptors, AcCho
PMID: 19059502
Leads to: step 2

2. Activation of highly calcium permeable postsynaptic nicotinic acetylcholine receptors
Equation: Ca2+ [extracellular region] → Ca2+ [cytosol]
Catalysed by: O-acteylcholine bound to calcium permeable postsynaptic nicotinic acetylcholine receptors [plasma membrane], ligand-gated monoatomic ion channel activity
Acetylcholine binding activates postsynaptic acetylchloine receptors that show Ca2+ currents which facilitate the process of long term potentiation (LTP).
PMID: 10945867, 12810063

Members (11): CHRNA1, CHRNA2, CHRNA3, CHRNA4, CHRNA5, CHRNA6, CHRNA7, CHRNA9, CHRNB2, CHRNB3, CHRNB4